Regulated entity: FZD1
Type: protein
Organism: Homo sapiens
Identifier: Q9UP38
Protein name: Frizzled-1

Curated causal relations that act on it:
WNT1 (Proto-oncogene Wnt-1) up-regulates the activity of FZD1 by binding.
  Evidence (PMID 22944199; Homo sapiens, muscle, skeletal muscle): Distinctly, wnt1 signals through fzd receptors 1 and 6 in the epaxial domain of the somite, to regulate myf5 expression via the canonical _-catenin pathway
  Evidence (PMID 15578921; Homo sapiens): Wnt proteins bind to the frizzled receptors and lrp5/6 co-receptors, and through stabilizing the critical mediator betBeta-catenin, initiate a complex signaling cascade that plays an important role in regulating cell proliferation and differentiation.
  Evidence (PMID 16936075; Mus musculus, muscle): Here, we report that the Wnt signal is transduced in muscle progenitor cells by at least two Frizzled (Fz) receptors (Fz1 and/or Fz6)

WNT10B (Protein Wnt-10b) up-regulates FZD1 by binding.
  Evidence (PMID 12055200; Homo sapiens): Inhibition of adipogenesis by wnt10b is likely mediated by wnt receptors, frizzled 1, 2, and/or 5, and co-receptors low density lipoprotein receptor-related proteins 5 and 6

WNT10B (Protein Wnt-10b) up-regulates the activity of FZD1 by binding.
  Evidence (PMID 19008118; Homo sapiens): In mesenchymal precursor cells, Wnt10b (and Wnt10a) binding to frizzled (FZD1)

WNT3A (Protein Wnt-3a) up-regulates the activity of FZD1 by binding.
  Evidence (PMID 10601008; Homo sapiens, myoblast): Ligands such as wnt1, wnt3a, and wnt8 couple the seventransmembrane domain receptor frizzled (fzd) and the single-membrane-spanning low-density receptor-related protein 5/6 (lrp5/6) to activate wnt?Beta-catenin signaling.All the frizzled genes studied have a complex and partially overlapping pattern of expression in different regions of the embryo, and many of them (fz1, 3, 7, 8 and 9) have specific expression in the epithelial somites as well as in the newly formed myotomes.
  Evidence (PMID 21078818; Homo sapiens, HEK-293 cell): Ligands such as wnt1, wnt3a, and wnt8 couple the seventransmembrane domain receptor frizzled (fzd) and the single-membrane-spanning low-density receptor-related protein 5/6 (lrp5/6) to activate wnt?Beta-catenin signaling.All the frizzled genes studied have a complex and partially overlapping pattern of expression in different regions of the embryo, and many of them (fz1, 3, 7, 8 and 9) have specific expression in the epithelial somites as well as in the newly formed myotomes.

WNT7B (Protein Wnt-7b) up-regulates FZD1 by binding.
  Evidence (PMID 15923619; Homo sapiens, muscle, lung, smooth muscle): Wnt7b can bind to fzd1 and -10 on the cell surface and cooperatively activate canonical wnt signaling.

NME1 (Nucleoside diphosphate kinase A) represses the expression of FZD1 by transcriptional regulation (indirect).
  Evidence (PMID 17671192; Homo sapiens, MDA-MB-435 cell): To elucidate the molecular mechanism of Nm23-H1 motility suppression, expression microarray analysis of an MDA-MB-435 cancer cell line overexpressing wild-type Nm23-H1 was done and cross-compared with expression profiles from lines expressing the P96S and S120G mutants. Nine genes, MET, PTN, SMO, FZD1, L1CAM, MMP2, NETO2, CTGF, and EDG2, were down-regulated by wild-type but not by mutant Nm23-H1 expression.